Organism: Homo sapiens

Regulation collected from pathway and interaction resources:
- [this gene product] ([this gene product]) acts on [this gene product] [HINT, iPTMnet; PMID 21900231, 32550998]
- Signalling regulators without a cited paper, each acts on [this gene product]: ACVR1, BMPR1B, TGFBR1 [PhosphoPoint]
- AR (Androgen receptor) regulates transcription of [this gene product] [HTRIdb; PMID 20610535]
- Binding partners, no direction known: BHLHE40 [HuRI, IntAct; PMID 25416956, 32296183]; JMJD6 [HuRI, IntAct; PMID 25416956, 32296183]; NAA10 [HINT, IntAct; PMID 16507339, 19480662, 29754825, 32042062, 33961781]; NAA15 [HINT, IntAct; PMID 16507339, 29754825, 32042062, 33961781]

Intercellular roles and location: intracellular

Target: NAA50
Identifier: Q9GZZ1
Protein name: N-alpha-acetyltransferase 50